# Sibutramine hydrochloride (USP)
KEGG drug D02571
Also called: Sibutramine hydrochloride hydrate (JAN); Sibutramine hydrochloride monohydrate; Meridia (TN)

Properties
  Formula: C17H26ClN. HCl. H2O
  Exact mass: 333.1626
  Mol weight: 334.32

Efficacy
  Appetite suppressant, Antidepressant, Serotonin-noradrenaline reuptake inhibitor (SNRI)

Targets
  SLC6A2 (NAT1)
  SLC6A3 (DAT1)
  SLC6A4 (HTT)

Pathways of the targets
  Synaptic vesicle cycle (hsa04721)
  Serotonergic synapse (hsa04726)
  Dopaminergic synapse (hsa04728)

Interactions
  Drug interaction

Class
  Gastrointestinal agent
  DG01705  Anoretic
  DG01704  Phenethylamine anorexic

Classification
  Anatomical Therapeutic Chemical (ATC) classification > A ALIMENTARY TRACT AND METABOLISM > A08 ANTIOBESITY PREPARATIONS, EXCL. DIET PRODUCTS > A08A ANTIOBESITY PREPARATIONS, EXCL. DIET PRODUCTS > A08AA Centrally acting antiobesity products > A08AA10 Sibutramine
  Drug groups > Gastrointestinal agent > DG01705  Anoretic > DG01704  Phenethylamine anorexic > DG00108  Sibutramine
  Target-based classification of drugs > Transporters > Solute carrier family > SLC6 > SLC6A2 (NAT1)
  Target-based classification of drugs > Transporters > Solute carrier family > SLC6 > SLC6A3 (DAT1)
  Target-based classification of drugs > Transporters > Solute carrier family > SLC6 > SLC6A4 (HTT)

Comment
  Serotonin norepinephrine reuptake inhibitor (SNRI)
  ATC code: A08AA10
  Chemical structure group: DG00108

Cross-references
  CAS: 125494-59-9
  PubChem: 17396742
  LigandBox: D02571
